Reaction: ubiquinol-9 (MNXM1094084) + NAD(+) (MNXM8) = NADH (MNXM10) + ubiquinone-9 (MNXM1363635) + H(+) (MNXM1)
Mass and charge balanced.

The same reaction in each source database:
- ModelSEED: NADH + H+ + Ubiquinone-9 = NAD + ubiquinol(9)

Names: dihydronicotinamide adenine dinucleotide-coenzyme Q reductase; Complex I dehydrogenase; DPNH-coenzyme Q reductase; DPNH-ubiquinone reductase; DT-diaphorase; NAD(P)H dehydrogenase; NAD(P)H dehydrogenase (quinone); NAD(P)H menadione reductase; NAD(P)H-quinone dehydrogenase; NAD(P)H-quinone oxidoreductase; NAD(P)H2 dehydrogenase (quinone); NAD(P)H: (quinone-acceptor)oxidoreductase; NAD(P)H: menadione oxidoreductase; NAD(P)H:(quinone-acceptor) oxidoreductase; NAD(P)H:quinone oxidoreductase; NADH coenzyme Q1 reductase; NADH-CoQ oxidoreductase; NADH-CoQ reductase; NADH-DEHYDROG-A-RXN.c.metaexp.CPD-9957_UBIQUINONE-9; NADH-Q6 oxidoreductase; NADH-coenzyme Q oxidoreductase; NADH-coenzyme Q reductase; NADH-menadione reductase; NADH-ubiquinone oxidoreductase; NADH-ubiquinone reductase; NADH-ubiquinone-1 reductase; NADH2 dehydrogenase (ubiquinone); NADH:ubiquinone oxidoreductase; NADH:ubiquinone oxidoreductase complex; NADH:ubiquinone reductase (H+-translocating); NQO1; QR1; Type I dehydrogenase; Ubiquinone reductase; coenzyme Q reductase; complex 1 dehydrogenase; complex I (NADH:Q1 oxidoreductase); complex I (electron transport chain); complex I (electron transport); dehydrogenase, reduced nicotinamide adenine dinucleotide (phosphate, quinone)
EC numbers: 1.6.5.2 (NAD(P)H dehydrogenase (quinone)); 1.6.5.3 (Transferred entry: 7.1.1.2)
Source identifiers: ModelSEED rxn36772, ModelSEED rxn36774, ModelSEED rxn36777, ModelSEED rxn36921, ModelSEED rxn37607
MetaNetX MNXR182018
